# LRPPRC
Organism: Homo sapiens
Identifier: P42704
Protein name: Leucine-rich PPR motif-containing protein, mitochondrial

Regulation collected from pathway and interaction resources:
1. Signalling regulators without a cited paper, each acts on LRPPRC: JAK1 [PhosphoPoint]
2. FOXP3 (Forkhead box protein P3) regulates transcription of LRPPRC [HTRIdb; PMID 20554955]
3. Binding partners, no direction known: MAP1S [BioGRID, HINT, HPRD; PMID 11827465, 15907802]; NFKBIB [CancerCellMap, HPRD, NetPath, SPIKE, Wang; PMID 14743216, 17145710]; SLIRP [HINT, IntAct; PMID 22045337, 26496610, 33961781]; YWHAZ [HINT, SPIKE; PMID 15161933, 36931259]

Intercellular roles and location: intracellular
NetPath pathways: Tumor necrosis factor (TNF) alpha